Organism: Homo sapiens

Regulation collected from pathway and interaction resources:
1. MYC (Myc proto-oncogene protein) activates [this gene product] [SPIKE; PMID 17093053]
2. AR (Androgen receptor) regulates transcription of [this gene product] [HTRIdb; PMID 20610535]
3. FOXP3 (Forkhead box protein P3) regulates transcription of [this gene product] [HTRIdb; PMID 20554955]

Intercellular roles and location: intracellular

Target: MRPL48
Identifier: Q96GC5
Protein name: Large ribosomal subunit protein mL48